Organism: Homo sapiens

Regulation collected from pathway and interaction resources:
MYC (Myc proto-oncogene protein) activates [this gene product] [SPIKE; PMID 17093053]
ATF4 (Cyclic AMP-dependent transcription factor ATF-4) induces transcription of [this gene product] [SIGNOR, TRRUST, DoRothEA confidence D; PMID 22079628]
NR1I2 (Nuclear receptor subfamily 1 group I member 2) induces transcription of [this gene product] [HTRI, HTRIdb, DoRothEA confidence D; PMID 19129222]
16726095 activates [this gene product] [SIGNOR; PMID 17328523]
44247568 inhibits [this gene product] [SIGNOR; PMID 22784008]
46861545 inhibits [this gene product] [SIGNOR; PMID 16891467]
9817231 inhibits [this gene product] [SIGNOR; PMID 9144641]
Binding partners, no direction known: [this gene product] [DIP, HINT, IntAct; PMID 27042935, 23637801, 30291362]

Intercellular roles and location: cell surface, extracellular, intracellular, ion channel, plasma membrane, plasma membrane transmembrane, receptor, transmembrane, transmembrane predicted, transporter

Target: SIGMAR1
Identifier: Q99720
Protein name: Sigma non-opioid intracellular receptor 1